Members of one enzyme class:

- Transferred entry: 2.5.1.18 (glutathione transferase)

These make up enzyme class EC 1.8.6.-: Oxidoreductases > Acting on a sulfur group of donors > With an nitrogenous group as acceptor.
